Organism: Cupriavidus pinatubonensis (strain JMP 134 / LMG 1197) (Cupriavidus necator (strain JMP 134))

Sub-pathway: L-threonine from L-aspartate
Step 4 of 5: Homoserine kinase, gene thrB (Reut_A0870), UniProt Q474D4, EC 2.7.1.39
  L-homoserine + ATP = O-phospho-L-homoserine + ADP + H(+) [RHEA:13985]
  Evidence for the pathway: by sequence model

Pathway: L-threonine biosynthesis (amino-acid biosynthesis) in Cupriavidus pinatubonensis (strain JMP 134 / LMG 1197) (Cupriavidus necator (strain JMP 134)).
